# prephenate dehydratase (Putative prephenate dehydratase, PHA2, UniProt P32452)

Organism: Saccharomyces cerevisiae S288C
EC: 4.2.1.51

## Reactions catalysed
Prephenate + Hydrogen Ion => Water + Carbon dioxide + 2-Oxo-3-phenylpropanoic acid (Mixture oxo and keto)